# CG33110, CG33110 gene product from transcript CG33110-RA (Drosophila melanogaster)

Lipid-related gene in the LIPID MAPS Proteome Database (LMP008916). Gene ID 42659. UniProt Q9VCY5.

Synonyms: CG13844; CG6926; Dmel\CG33110
Map Location: 94B4-94B4
Catalytic Activity: A very-long-chain acyl-CoA + malonyl-CoA = CoA + a very-long-chain 3-oxoacyl-CoA + CO(2).
Similarity: Belongs to the ELO family.
GO function: fatty acid elongase activity (ISS)
GO process: fatty acid elongation (ISS)
GO component: integral component of membrane (IEA)
Domains: ELO family